licheninase
KEGG ortholog K01216
Symbol: bglS
EC: 3.2.1.73

Functional classification
* KEGG Orthology (KO) > Not Included in Pathway or Brite > Unclassified: metabolism > Enzymes with EC numbers
* Enzymes > 3. Hydrolases > 3.2  Glycosylases > 3.2.1  Glycosidases, i.e. enzymes that hydrolyse O- and S-glycosyl compounds > 3.2.1.73  licheninase

Genes in model organisms
* Bacillus subtilis subsp. subtilis 168: bglS

Cross-references
* COG: COG2273
* GO: 0042972
* CAZy: GH16

References
* Wolf M et al. Genes encoding xylan and beta-glucan hydrolysing enzymes in Bacillus subtilis: characterization, mapping and construction of strains deficient in lichenase, cellulase and xylanase. Microbiology (Reading) 141 ( Pt 2):281-90 (1995) PMID:7704256
